catechol degradation to beta-ketoadipate in an organism that the file does not name
Subsystem of OptFlux repository model iCyj826, a genome-scale metabolic model of an organism that the file does not name. It holds 1 reaction and 1 gene.
The model file names no subsystems; reactions are grouped by the subsystem or pathway that their identifiers have in BiGG, VMH, KEGG or MetaCyc, so a group may be only a fragment of its pathway.

- Muconolactone <=> H+ + cis,cis-Muconate in the cytosol. 2,5-Dihydro-5-oxofuran-2-acetate lyase (decyclizing) (EC 5.5.1.1), encoded by Cyan7822_0117.